MNXR152696: 4-oxalocrotonate carboxy-lyase

Reaction: (2E)-2-hydroxypenta-2,4-dienoate (MNXM1107795) + CO2 (MNXM13) = (Z)-5-oxohex-2-enedioate (MNXM1371230) + H(+) (MNXM1)
Mass and charge balanced.
Compounds:
- (2E)-2-hydroxypenta-2,4-dienoate (MNXM1107795; chebi:60886), C5H5O3, charge -1, SMILES C=C/C=C(/O)C(=O)[O-]
- CO2 (MNXM13; chebi:16526), CO2, charge 0, SMILES O=C=O
- (Z)-5-oxohex-2-enedioate (MNXM1371230; chebi:16967), C6H4O5, charge -2, SMILES O=C([O-])/C=C\CC(=O)C(=O)[O-]
- H(+) (MNXM1; mnx:PROTON), H, charge 1, SMILES [H+]
EC numbers: 4.1.1.77 (2-oxo-3-hexenedioate decarboxylase)

The same reaction in each source database:
- KEGG R02602 (4-oxalocrotonate carboxy-lyase): gamma-Oxalocrotonate <=> 2-Hydroxy-2,4-pentadienoate + CO2
